# protein kinase CK2 complex
Organism: Saccharomyces cerevisiae S288C
Source: CYC2008 curated catalogue

Subunits:
- CKA1
- CKA2
- CKB1
- CKB2

Method: Affinity Capture-Western
References: PMID 3468112